MIBiG BGC0002349: epemicin B, epemicin A

Organism: Kutzneria sp. CA-103260 (NCBI taxon 2802641)
Biosynthetic class: PKS, Type I (ketide length 18; cyclases epmP6)
Locus: CP073318.1, positions 11226555-11355273. Evidence linking the locus to the compound: Heterologous expression; Knock-out studies
Annotation: completeness unknown, quality questionable.

Compounds
- epemicin B: C70H122N2O27; class Macrocyclic polyketide; SMILES CC[C@H](O[C@H]1C[C@](C)(N)[C@H](O)[C@H](C)O1)[C@H](C)[C@H](O)[C@H](C=C[C@@H]1CC=C(C)[C@@H](O)[C@@H](C)[C@H](O)C[C@@H](O)[C@@H](C)[C@H](O)C[C@@H]2C[C@H](O)[C@@H](O)[C@](O)(C[C@@H](O[C@@H]3O[C@H](C)[C@@H](O)[C@H](O[C@H]4C[C@@H](N)[C@H](O)[C@@H](C)O4)[C@H]3O[C@@H]3O[C@H](C)[C@@H](O)[C@H](O)[C@H]3O)[C@@H](C)C=C[C@@H](O)C[C@@H](O)[C@@H](C)C=CC(=O)O1)O2)CC; structure evidence: NMR [PMID 34279911]; database ids npatlas:NPA033171
- epemicin A: C76H132N2O32; class Macrocyclic polyketide; SMILES CC[C@H](O[C@H]1C[C@](C)(N)[C@H](O)[C@H](C)O1)[C@H](C)[C@H](O)[C@H](C=C[C@@H]1CC=C(C)[C@@H](O)[C@@H](C)[C@H](O[C@@H]2O[C@H](CO)[C@@H](O)[C@H](O)[C@@H]2O)C[C@@H](O)[C@@H](C)[C@H](O)C[C@@H]2C[C@H](O)[C@@H](O)[C@](O)(C[C@@H](O[C@@H]3O[C@H](C)[C@@H](O)[C@H](O[C@H]4C[C@@H](N)[C@H](O)[C@@H](C)O4)[C@H]3O[C@@H]3O[C@H](C)[C@@H](O)[C@H](O)[C@H]3O)[C@@H](C)C=C[C@@H](O)C[C@@H](O)[C@@H](C)C=CC(=O)O1)O2)CC; structure evidence: NMR [PMID 34279911]; database ids npatlas:NPA033170

Genes, in cluster order
- epmR1 (JJ691_101180, QUQ72330.1): sensor histidine kinase. predicted role: regulatory
- epmR2 (JJ691_101190, QUQ72331.1): two-component system response regulator. predicted role: regulatory
- orf1 (JJ691_101200, QUQ72332.1): hypothetical protein
- orf2 (JJ691_101210, QUQ72333.1): hypothetical protein
- epmR3 (JJ691_101220, QUQ72334.1): MalT-family transcriptional regulator. predicted role: regulatory
- epmR4 (JJ691_101230, QUQ72335.1): LuxR-family transcriptional regulator. predicted role: regulatory
- epmR5 (JJ691_101240, QUQ72336.1): LuxR-family transcriptional regulator. predicted role: regulatory
- epmR6 (JJ691_101250, QUQ72337.1): LuxR-family transcription regulator
- epmA (JJ691_101260, QUQ72338.1): dTDP-glucose 4,6-dehydratase. predicted role: biosynthetic, additional; domain order NAD_binding_4
- epmB (JJ691_101270, QUQ72339.1): dTDP-4-dehydrorhamnose 3,5- epimerase family protein. predicted role: biosynthetic, additional; domains dTDP_sugar_isom
- epmC (JJ691_101280, QUQ72340.1): glucose-1-phosphate thymidylyltransferase. predicted role: biosynthetic, additional; domains NTP_transf_3
- epmG1 (JJ691_101290, QUQ72341.1): GT1-family glycosyltransferase. predicted role: biosynthetic, additional; domains MGT
- epmG2 (JJ691_101300, QUQ72342.1): GT1-family glycosyltransferase. predicted role: biosynthetic, additional; domains MGT
- epmD (JJ691_101310, QUQ72343.1): cytochrome P450. predicted role: biosynthetic, additional; domains p450
- epmP2 (JJ691_101320, QUQ72344.1): type I polyketide synthase. predicted role: biosynthetic; domain order PKS_Docking_Nterm - PKS_KS(Modular-KS) - PKS_AT - PKS_DH - PKS_KR - ACP - PKS_KS(Modular-KS) - PKS_AT - PKS_KR - ACP - PKS_Docking_Cterm; EC 2.3.1.16
- epmP3 (JJ691_101330, QUQ72345.1): type I polyketide synthase. predicted role: biosynthetic; domain order PKS_KS(Modular-KS) - PKS_AT - PKS_DH - PKS_KR - ACP - PKS_KS(Modular-KS) - PKS_AT - PKS_KR - ACP - PKS_KS(Modular-KS) - PKS_AT - PKS_KR - ACP - PKS_KS(Modular-KS) - PKS_AT - PKS_KR - PKS_PP - PKS_KS(Modular-KS) - PKS_AT - PKS_KR - PKS_PP - PKS_Docking_Cterm; EC 2.3.1.16
- epmG3 (JJ691_101350, QUQ72346.1): dolichyl-phosphate-mannose- protein mannosyltransferase
- epmP4 (JJ691_101360, QUQ72347.1): type I polyketide synthase. predicted role: biosynthetic; domain order PKS_Docking_Nterm - PKS_KS(Modular-KS) - PKS_AT - PKS_KR - PKS_PP - PKS_KS(Modular-KS) - PKS_AT - PKS_KR - ACP - PKS_KS(Modular-KS) - PKS_AT - PKS_DH - PKS_PP - PKS_KS(Modular-KS) - PKS_AT - PKS_KR - ACP - PKS_KS(Modular-KS) - PKS_AT - PKS_DH - PKS_KR - ACP; EC 2.3.1.16
- epmP5 (JJ691_101370, QUQ72348.1): type I polyketide synthase. predicted role: biosynthetic; domain order PKS_Docking_Nterm - PKS_KS(Modular-KS) - PKS_AT - PKS_KR - PKS_PP - PKS_KS(Modular-KS) - PKS_AT - PKS_KR - ACP - PKS_Docking_Cterm
- epmP6 (JJ691_101380, QUQ72349.1): type I polyketide synthase. predicted role: biosynthetic; domain order PKS_Docking_Nterm - PKS_KS(Modular-KS) - PKS_AT - PKS_DH - PKS_KR - PKS_PP - Thioesterase
- orf3 (JJ691_101390, QUQ72350.1): hypothetical protein
- epmE (JJ691_101400, QUQ72351.1): 3-hydroxyacyl-CoA dehydrogenase. predicted role: biosynthetic, additional
- epmF (JJ691_101410, QUQ72352.1): crotonyl-CoA carboxylase/ reductase. predicted role: biosynthetic, additional; domain order PKS_ER
- epmP1 (JJ691_101420, QUQ72353.1): type I polyketide synthase. predicted role: biosynthetic; domain order PKS_KS(Hybrid-KS) - PKS_AT - ACP - PKS_KS(Modular-KS) - PKS_AT - PKS_KR - PKS_PP - PKS_KS(Modular-KS) - PKS_AT - PKS_KR - ACP - PKS_Docking_Cterm
- epmH (JJ691_101430, QUQ72354.1): nucleoside-diphosphate-sugar epimerase. predicted role: biosynthetic, additional; domains RmlD_sub_bind
- epmR7 (JJ691_101440, QUQ72355.1): putative DNA binding response regulator. predicted role: regulatory
- epmR8 (JJ691_101450, QUQ72356.1): histidine kinase. predicted role: regulatory
- orf4 (JJ691_101460, QUQ72357.1): hypothetical protein
- epmI (JJ691_101470, QUQ72358.1): class I SAM-dependent methyltransferase
- epmJ (JJ691_101480, QUQ72359.1): F420- dependent LLM class oxidoreductase. predicted role: biosynthetic, additional
- epmG4 (JJ691_101490, QUQ72360.1): GT1 family glycosyltransferase. predicted role: biosynthetic; domains MGT
- epmK (JJ691_101500, QUQ72361.1): dTDP-4-dehydrorhamnose 3,5- epimerase family protein. predicted role: biosynthetic, additional; domains dTDP_sugar_isom
- epmL (JJ691_101510, QUQ72362.1): NDP-hexose 2,3-dehydratase family protein
- epmG5 (JJ691_101520, QUQ72363.1): GT1 family glycosyltransferase. predicted role: biosynthetic; domains MGT
- epmM (JJ691_101530, QUQ72364.1): DegT/DnrJ/EryC1/StrS family aminotransferase. predicted role: biosynthetic, additional; domains DegT_DnrJ_EryC1
- epmG6 (JJ691_101540, QUQ72365.1): GT1 family glycosyltransferase. predicted role: biosynthetic; domains MGT
- epmN (JJ691_101550, QUQ72366.1): NAD-dependent epimerase/ dehydratase family protein. predicted role: biosynthetic, additional; domains RmlD_sub_bind
- epmT (JJ691_101560, QUQ72367.1): ABC transporter ATP-binding protein. predicted role: transport
- epmO (JJ691_101570, QUQ72368.1): family 20 glycosylhydrolase
- epmP (JJ691_101580, QUQ72369.1): beta-ketoacyl-ACP synthase III. predicted role: biosynthetic, additional; domains fabH; EC 2.3.1.41
- epmR9 (JJ691_101590, QUQ72370.1): TetR family transcription regulator. predicted role: regulatory
- epmQ (JJ691_101600, QUQ72371.1): family 20 glycosylhydrolase

References: PMID 34279911, doi:10.1021/acschembio.1c00318